Kinetic measurements of one enzymatic reaction
Homo sapiens: carbonyl reductase (NADPH) (EC 1.1.1.184), CBR3 (O75828), CBR1 (P16152). Source: Human Carbonyl Reductase Catalyzes Reduction of 4-Oxonon-2-enal (PMID 15476404).
  - forward direction; recombinant; pH 7.4, 37 °C; kcat 3.667 s^-1, Vmax 0.0001222 ± 8.683e-06 mol s^-1 g^-1, Km(4-Oxonon-2-enal) 0.000345 ± 5.37e-05 M, concentration(NADPH) 0.0005 M, kcat/Km(4-Oxonon-2-enal) 1.063e+04 ± 1817 M^-1 s^-1, concentration(4-Oxonon-2-enal) 1e-05 to 0.001 M

Reaction: H+ + NADPH + 4-Oxonon-2-enal <-> NADP+ + 1-Hydroxynon-2-en-4-one (SABIO-RK)
MetaNetX Reaction: MNXR132751
Rhea Reaction: 58434